Caption: Disruption of mTOR signaling pathways in childhood stunting. (A) Reduced availability of amino acids, growth factors, and energy suppresses mTORC1 activity, impairing protein and lipid synthesis and linear growth. (B) Reduced hormonal signaling inhibits mTORC2 and secondarily impairs mTORC1 further exacerbating growth deficits. mTOR, Mechanistic Target of Rapamycin; mTORC1, Mechanistic Target of Rapamycin Complex 1; mTORC2, Mechanistic Target of Rapamycin Complex 2; IGF-1, Insulin Growth Factor-1; mLST8, Mammalian Lethal with SEC13 Protein 8; PRAS40, Proline-Rich AKT Substrate of 40 kDa; mammalian stress-activated protein kinase-interacting protein. Created in BioRender. Crd, D. (2026), https://BioRender.com/tbh609p
Paper: Systems biology insights into the molecular drivers of childhood stunting and implications for intervention. Genevieve Dable-Tupas, et al. Front Nutr. 2026 Feb 25;13(NA). PMC12975901, F1
Pathway figure: Disruption of mTOR signaling pathways in childhood stunting
